Organism: Homo sapiens

Regulation collected from pathway and interaction resources:
1. Signalling regulators without a cited paper, each activates [this gene product]: MTOR, PTPA [Cui2007, Wang]
2. HNF4A (Hepatocyte nuclear factor 4-alpha) induces transcription of [this gene product] [PAZAR, TFactS, DoRothEA confidence A; PMID 12855700]
3. SREBF2 (Sterol regulatory element-binding protein 2) induces transcription of [this gene product] [ARACNe-GTEx, TFactS, DoRothEA confidence A; PMID 12855700]
4. Binding partners, no direction known: [this gene product] [HINT, HuRI; PMID 31165728]

Intercellular roles and location: cell surface, extracellular, intracellular, transmembrane

Target: EBP
Identifier: Q15125
Protein name: 3-beta-hydroxysteroid-Delta(8),Delta(7)-isomerase